EC 4.1.1.1: pyruvate decarboxylase (BRENDA) (part 1 of 7)
Reaction: a 2-oxo carboxylate = an aldehyde + CO2
Class: Lyases > Carbon-carbon lyases > Carboxy-lyases
Synonyms: 2-oxo acid carboxylyase, 8-10 nm cytoplasmic filament-associated protein, alpha-Carboxylase, alpha-Keto acid carboxylase, bifunctional pyruvate decarboxylase/pyruvate ferredoxin oxidoreductase, Decarboxylase, pyruvate, GPDC1, IFPL730, KivD, KlPDC, KviD, NcPDC, P59NC, PDC, PDC I, PDC II, PDC1, Pdc1p, PDC2, PDC3, PDC4, Pdc5, Pdc6, PDCS.c., PDCZ.m., POR, pyruvamide-activated yeast pyruvate decarboxylase, pyruvate decarboxylase, pyruvate decarboxylase 1, Pyruvic decarboxylase, R-selective pyruvate decarboxylase, SCPDC, scpdc1, ScPDC5, TTHA1213, yeast pyruvate decarboxylase, YPDC, ZbPDC, ZmPDC
KEGG pathways: Aminobenzoate degradation; Biosynthesis of secondary metabolites; Butanoate metabolism; C5-Branched dibasic acid metabolism; Glycolysis / Gluconeogenesis; Glyoxylate and dicarboxylate metabolism; Microbial metabolism in diverse environments; Pantothenate and CoA biosynthesis; Phenylalanine metabolism; Pyruvate metabolism; Tryptophan metabolism; Valine, leucine and isoleucine biosynthesis
BRENDA pathways: acetoin degradation; ethanol fermentation; phenylalanine metabolism; tryptophan metabolism; valine metabolism
MetaCyc pathways: 3-methylbutanol biosynthesis (engineered); D-phenylglycine degradation; L-isoleucine degradation II; L-leucine degradation III; L-methionine degradation III; L-phenylalanine degradation II (anaerobic); L-phenylalanine degradation III; L-tryptophan degradation VIII (to tryptophol); L-valine biosynthesis; L-valine degradation II; acetaldehyde biosynthesis II; butanol and isobutanol biosynthesis (engineered); indole-3-acetate biosynthesis VI (bacteria); long chain fatty acid ester synthesis (engineered); mandelate degradation I; pyruvate fermentation to (R)-acetoin I; pyruvate fermentation to (R)-acetoin II; pyruvate fermentation to (S)-acetoin; pyruvate fermentation to acetate VIII; pyruvate fermentation to acetoin III; pyruvate fermentation to ethanol II; pyruvate fermentation to isobutanol (engineered)

Zehender, H.; Trescher, D.; Ullrich, J. Improved purification of pyruvate decarboxylase from wheat germ. Its partial characterisation and comparison with the yeast enzyme (1987), Eur. J. Biochem., 167, 149-154.
Organisms: Triticum aestivum
Substrates and products: pyruvate -> acetaldehyde + CO2
Inhibitors (-): 2-Hydroxy-5-nitrobenzyl-dimethylsulfonium bromide; 2-p-Toluidinonaphthalene-6-sulfonate
KM: 3 mM for pyruvate
Source tissue: germ
Subunits: two types of protein chains detected by SDS-PAGE: MW 63000-65000 and MW 61000-62000
Molecular weight: 390000 Da (gel filtration)

Neale, A.D.; Scopes, R.K.; Wettenhall, R.E.H.; Hoogenraad, N.J. Pyruvate decarboxylase of Zymomonas mobilis: isolation, properties, and genetic expression in Escherichia coli (1987), J. Bacteriol., 169, 1024-1028.
Organisms: Zymomonas mobilis
Natural substrates and products: key enzyme in ethanol formation
Substrates and products: pyruvate -> acetaldehyde + CO2
KM: 0.3 mM for pyruvate
Subunits: tetramer (4 * 59000, SDS-PAGE)
Molecular weight: 59000 Da (4 * 59000, SDS-PAGE); 240000 Da (gel filtration)
pH optimum: 6-6.5
pH range: 4.6-8 (pH 4.6: about 35% of maximal activity, pH 8.0: about 70% of maximal activity)
Cloning: expression in Escherichia coli

Bringer-Meyer, S.; Schimz, K.L.; Sahm, H. Pyruvate decarboxylase from Zymomonas mobilis. Isolation and partial characterization (1986), Arch. Microbiol., 146, 105-110.
Organisms: Zymomonas mobilis
Natural substrates and products: key enzyme in ethanol formation
Substrates and products: pyruvate -> acetaldehyde + CO2
Metals and ions: Mg2+ (Km: 0.024 mM)
KM: 0.4 mM for pyruvate (pH 6.0)
Specific activity: 181 µmol/min/mg
Subunits: tetramer (4 * 56500, SDS-PAGE)
Molecular weight: 56500 Da (4 * 56500, SDS-PAGE); 200000 Da (gel filtration)
Storage: -20°C, 50% v/v glycerol, negligible loss of activity

Kuo, D.J.; Dikdan, G.; Jordan, F. Resolution of brewers' yeast pyruvate decarboxylase into two isozymes (1986), J. Biol. Chem., 261, 3316-3319.
Organisms: Saccharomyces cerevisiae
Substrates and products: pyruvate -> acetaldehyde + CO2
Inhibitors (-): (E)-4-(4-Chlorophenyl)-2-oxo-3-butenoic acid
Subunits: one isoenzyme has the subunit structure alpha4 and the other has the subunit structure alpha2'beta2
Purification: 2 isoenzymes: I and II

Lee, T.C.; Langston-Unkefer, P.J. Pyruvate decarboxylase from Zea mays L. I. Purification and partial characterization from mature kernels and anaerobic treated roots (1985), Plant Physiol., 79, 242-247.
Organisms: Zea mays
Natural substrates and products: involved in a pathway in which NAD+ is regenerated under anaerobic conditions
Substrates and products: pyruvate -> acetaldehyde + CO2
Inhibitors (-): KCl; KH2PO4; LiCl; NH4Cl; phosphate (poor inhibitor at high concentrations)
KM: 0.5 mM for pyruvate (mutant enzyme E50D)
Specific activity: 41.6 µmol/min/mg (roots); 96.4 µmol/min/mg (kernel)
Source tissue: kernel (mature); root (anaerobically treated)
Subunits: 2 protein bands, MW 61000 and MW 60000, detected by SDS-PAGE of enzyme from kernels. 3 protein bands: MW 59000, 58000 and 44000, detected by SDS-PAGE of the enzyme from roots
pH optimum: 5.8
Storage: -20°C, 50% ethylene glycol, stable for 3 months

Chen, G.C.; Jordan, F. Brewers' yeast pyruvate decarboxylase produces acetoin from acetaldehyde: a novel tool to study the mechanism of steps subsequent to carbon dioxide loss (1984), Biochemistry, 23, 3576-3582.
Organisms: Saccharomyces cerevisiae
Reaction and mechanism: a 2-oxo carboxylate = an aldehyde + CO2 (mechanism)
Substrates and products: pyruvate -> acetaldehyde + CO2 (product: 3-4% acetoin side product)

Hoppner, T.C.; Doelle, H.W. Purification and kinetic characteristics of pyruvate decarboxylase and ethanol dehydrogenase from Zymomonas mobilis in relation to ethanol production (1983), Eur. J. Appl. Microbiol. Biotechnol., 17, 152-157.
Organisms: Zymomonas mobilis
Substrates and products: pyruvate -> acetaldehyde + CO2
KM: 4.4 mM for pyruvate
Molecular weight: 219700 Da (gel filtration)
pH optimum: 4.3 (2 pH-optima: a major peak at pH 6.0 and a minor peak at pH 4.3); 6 (2 pH-optima: a major peak at pH 6.0 and a minor peak at pH 4.3)
Organic solvents: Ethanol (45 mM has no effect)
Purification: partial

Oba, K.; Uritani, I. Pyruvate decarboxylase from sweet potato roots (1982), Methods Enzymol., 90, 528-532.
Organisms: Ipomoea batatas
Substrates and products: pyruvate -> acetaldehyde + CO2
Metals and ions: Ca2+ (0.5 mM, metal ions activate in descending order: Mg2+, Zn2+, Mn2+, Ca2+); Mg2+ (0.5 mM, metal ions activate in the descending order: Mg2+, Zn2+, Mn2+, Ca2+); Mn2+ (0.5 mM, metal ions activate in descending order: Mg2+, Zn2+, Mn2+, Ca2+); Zn2+ (0.5 mM, metal ions activate in descending order: Mg2+, Zn2+, Mn2+, Ca2+)
Inhibitors (-): EDTA; phosphate
KM: 0.6 mM for pyruvate
Specific activity: 12.3 µmol/min/mg
Source tissue: root
Subunits: tetramer (4 * 60000, SDS-PAGE)
Molecular weight: 60000 Da (4 * 60000, SDS-PAGE); 240000 Da (disc gel electrophoresis)
pH optimum: 6.1-6.6
Storage: -20°C, little or no loss of activity after several months

Oba, K.; Uritani, I. Purification and characterization of pyruvate decarboxylase from sweet potato roots (1975), J. Biochem., 77, 1205-1213.
Organisms: Ipomoea batatas
Substrates and products: pyruvate -> acetaldehyde + CO2
Metals and ions: Ca2+ (0.5 mM, metal ions activate in descending order: Mg2+, Zn2+, Mn2+, Ca2+); Mg2+ (0.5 mM, metal ions activate in the descending order: Mg2+, Zn2+, Mn2+, Ca2+); Mn2+ (0.5 mM, metal ions activate in descending order: Mg2+, Zn2+, Mn2+, Ca2+); Zn2+ (0.5 mM, metal ions activate in descending order: Mg2+, Zn2+, Mn2+, Ca2+)
KM: 0.55 mM for pyruvate (histidine buffer, enzyme from healthy tissue); 0.85 mM for pyruvate (histidine buffer, enzyme from diseased tissue); 1.7 mM for pyruvate (phosphate buffer, enzyme from healthy tissue); 2.3 mM for pyruvate (phosphate buffer, enzyme from diseased tissue)
Specific activity: 3.71 µmol/min/mg (diseased preparations); 12.3 µmol/min/mg (healthy preparations)
Source tissue: root (healthy and diseased tissue)
Subunits: tetramer (4 * 60000, SDS-PAGE)
Molecular weight: 60000 Da (4 * 60000, SDS-PAGE); 240000 Da (disc gel electrophoresis)
Purification: partial

Davies, D.D.; Asker, H. The enzymatic decarboxylation of hydroxypyruvate associated with purified pyruvate decarboxylase from wheat germ (1985), Phytochemistry, 24, 231-234.
Organisms: Triticum aestivum
Substrates and products: 3-Hydroxypyruvate -> Glycolaldehyde + CO2; pyruvate -> acetaldehyde + CO2
Source tissue: germ
pH optimum: 7.5 (decarboxylation of hydroxypyruvate, negligible activity with pyruvate)

König, S.; Hubner, G.; Schellenberger, A. Cross-linking of pyruvate decarboxylase. Characterization of the native and substrate-activated enzyme states (1990), Biomed. Biochim. Acta, 49, 465-471.
Organisms: Saccharomyces cerevisiae
Substrates and products: the role of the protein component of pyruvate decarboxylase in the mechanism of substrate activation; pyruvate -> acetaldehyde + CO2

Hopmann, R.F.W. Hydroxyl-ion-induced subunit dissociation of yeast cytoplasmic pyruvate decarboxylase. A circular dichroism study (1980), Eur. J. Biochem., 110, 311-318.
Organisms: Saccharomyces pastorianus
Substrates and products: pyruvate -> acetaldehyde + CO2
Localisation: cytoplasm
Subunits: hydroxyl-ion-induced subunit dissociation

Gounaris, A.D.; Turkenkopf, I.; Civerchia, L.L.; Greenlie, J. Pyruvate decarboxylase III. Specificity restrictions for thiamine pyrophosphate in the protein association step, sub-unit structure (1975), Biochim. Biophys. Acta, 405, 492-499.
Organisms: Saccharomyces cerevisiae
Substrates and products: pyruvate -> acetaldehyde + CO2
Subunits: thiamine diphosphate is required for complete association of subunits to form active oligomer; tetramer (4 * 60000, SDS-PAGE)
Molecular weight: 60000 Da (4 * 60000, SDS-PAGE)

Ludewig, R.; Schellenberger, A. A new procedure to prepare highly purified and crystallized yeast pyruvate decarboxylase (1974), FEBS Lett., 45, 340-343.
Organisms: Saccharomyces cerevisiae
Substrates and products: pyruvate -> acetaldehyde + CO2

Hussain Qadri, S.M.; Hoare, D.S. Pyruvic decarboxylase and acetoin formation in Athiorhodaceae (1973), Can. J. Microbiol., 19, 1137-1143.
Organisms: Magnetospirillum molischianum, no activity in Rhodomicrobium vannielii, no activity in Rhodopseudomonas sphaeroides, no activity in Rhodospirillum rubrum, Rhodobacter capsulatus, Rhodopseudomonas palustris, Rhodopseudomonas palustris Q, Rubrivivax gelatinosus
Substrates and products: pyruvate -> acetaldehyde + CO2 [Rubrivivax gelatinosus, Rhodobacter capsulatus, Magnetospirillum molischianum]; pyruvate -> acetaldehyde + CO2 (product: plus acetoin) [Rhodopseudomonas palustris, Rhodopseudomonas palustris Q]
KM: 12.2 mM for pyruvate [Rhodopseudomonas palustris]
pH optimum: 6.3 [Rhodopseudomonas palustris]
pH range: 5 (about 50% of maximal activity at pH 5.0 and at pH 7.5) [Rhodopseudomonas palustris]

Crout, D.H.G.; Littlechild, J.; Morrey, S.M. Acetoin metabolism: stereochemistry of the acetoin produced by the pyruvate decarboxylase of wheat germ and by the alpha-acetolactate decarboxylase of Klebsiella aerogenes (1986), J. Chem. Soc. Perkin Trans. I, 1986, 105-108.
Organisms: Triticum aestivum
Substrates and products: pyruvate -> acetaldehyde + CO2 plus racemic acetoin
Source tissue: germ

Lehmann, H.; Fischer, G.; Hubner, G.; Kohnert, K.D.; Schellenberger, A. The influence of steric and electronic parameters on the substrate behaviour of alpha-oxo acids to yeast pyruvate decarboxylase (1973), Eur. J. Biochem., 32, 83-87.
Organisms: Saccharomyces pastorianus
Substrates and products: pyruvate -> acetaldehyde + CO2 (only the undissociated pyruvic acid acts as the substrate)

Kelley, P.M.; Godfrey, K.; Lal, S.K.; Alleman, M. Characterization of the maize pyruvate decarboxylase gene (1991), Plant Mol. Biol., 17, 1259-1261.
Organisms: Zea mays
Substrates and products: pyruvate -> acetaldehyde + CO2 (product: first enzyme in a branch of glycolysis that converts pyruvate to ethanol)

Candy, J.M.; Duggleby, R.G. Structure and properties of pyruvate decarboxylase and site-directed mutagenesis of the Zymomonas mobilis enzyme (1998), Biochim. Biophys. Acta, 1385, 323-338.
Organisms: Acetobacter sp., Aspergillus sp., Canavalia ensiformis, Citrus sp., Clostridium botulinum, Erwinia amylovora, Hanseniaspora uvarum, Ipomoea batatas, Kluyveromyces sp., Neurospora crassa, Pastinaca sativa, Saccharomyces cerevisiae, Saccharomyces pastorianus, Saccharomyces uvarum, Sarcina ventriculi, Schizosaccharomyces pombe, Zea mays, Pisum sativum, Zymomonas mobilis
Protein: cv. Miko [Pisum sativum]; wild type and mutant enzymes E50D, E50Q, V111A, H113Q, H114Q, D440N, D440T, D440G, D440E, E449D, N467Q, N467D, W487L, F496I, F496H [Zymomonas mobilis]
Natural substrates and products: the enzyme catalyzes the penultimate step in alcohol fermentation [Pisum sativum, Zymomonas mobilis]
Substrates and products: 2-Oxobutanoate -> ? [Zymomonas mobilis]; 2-Oxopentanoate -> ? [Zymomonas mobilis]; 3-Fluoropyruvate -> acetate + F- + CO2 (decarboxylation is followed by release of F-) [Saccharomyces cerevisiae, Zymomonas mobilis]; 3-Hydroxypyruvate -> Glycolaldehyde + CO2 [Zymomonas mobilis]; pyruvate -> acetaldehyde + CO2 [Saccharomyces pastorianus, Saccharomyces cerevisiae, Neurospora crassa, Pisum sativum, Zea mays, Schizosaccharomyces pombe, Zymomonas mobilis, Citrus sp., Acetobacter sp., Aspergillus sp., Canavalia ensiformis, Clostridium botulinum, Ipomoea batatas, Saccharomyces uvarum, Pastinaca sativa, Kluyveromyces sp., Hanseniaspora uvarum, Sarcina ventriculi, Erwinia amylovora]
Metals and ions: Mg2+ [Saccharomyces cerevisiae, Zea mays, Zymomonas mobilis, Ipomoea batatas, Saccharomyces uvarum]
Inhibitors (-): 3-hydroxypyruvate [Zymomonas mobilis]; phosphate [Ipomoea batatas, Sarcina ventriculi, Zea mays, Zymomonas mobilis]
KM: 0.5 mM for pyruvate [Zea mays, Zymomonas mobilis]; 0.52 mM for pyruvate (wild type enzyme and mutant enzyme E449D) [Zymomonas mobilis]; 0.71 mM for pyruvate (mutant enzyme H114Q) [Zymomonas mobilis]; 0.86 mM for pyruvate (mutant enzyme W487L) [Zymomonas mobilis]; 0.95 mM for pyruvate (mutant enzyme D440E and mutant enzyme N467D) [Zymomonas mobilis]; 0.97 mM for pyruvate (mutant enzyme F496I) [Zymomonas mobilis]; 1.06 mM for pyruvate (mutant enzyme F496H) [Zymomonas mobilis]; 1.33 mM for pyruvate (mutant enzyme V111A) [Zymomonas mobilis]
Variants: D440E (active, but unlike the wild type enzyme, exhibits a lag phase in product formation which can be reduced by preincubation with 5 mM thiamine diphosphate. Mutant N467D shows decreased affinity for thiamine diphosphate) [Zymomonas mobilis]
Subunits: phosphate stabilizes the tetramer by shifting the dimer-tetramer equilibrium to higher pH values, without altering the conformation of the tetramer [Zymomonas mobilis]

Baburina, I.; Dikdan, G.; Guo, F.; Tous, G.I.; Root, B.; Jordan, F. Reactivity at the substrate activation site of yeast pyruvate decarboxylase: inhibition by distortion of domain interactions (1998), Biochemistry, 37, 1245-1255.
Organisms: Saccharomyces cerevisiae
Substrates and products: pyruvate -> acetaldehyde + CO2
Activators (+): Ketomalonate (activates)
Inhibitors (-): (E)-4-(4-Chlorophenyl)-2-oxo-3-butenoic acid (wild type enzyme and mutant enzymes D28A, H114F, H115F and E477Q); glyoxalate (mechanism-based inhibitor)
Variants: C221S (still possesses 20-30% specific activity compared to the wild type enzyme and can still be inhibited by the (E)-4-(4-chlorophenyl)-2-oxo-3-butenoic acid class of inhibitors/substrate analogues as well as cinnamaldehydes); C222A (still possesses 20-30% specific activity compared to the wild type enzyme and can still be inhibited by the (E)-4-(4-chlorophenyl)-2-oxo-3-butenoic acid class of inhibitors/substrate analogues as well as cinnamaldehydes); D28A (inactivated faster than the wild type enzyme); E477Q (inactivated faster than the wild type enzyme); H114F (inactivated faster than the wild type enzyme); H115F (inactivated faster than the wild type enzyme)

Killenberg-Jabs, M.; Koenig, S.; Hohmann, S.; Hubner, G. Purification and characterization of the pyruvate decarboxylase from a haploid strain of Saccharomyces cerevisiae (1996), Biol. Chem. Hoppe-Seyler, 377, 313-317.
Organisms: Saccharomyces cerevisiae
Protein: haploid strain expressing only one of three structural genes for pyruvate decarboxylase, PDC1
Substrates and products: pyruvate -> acetaldehyde + CO2
Metals and ions: Mg2+ (cofactor)
Subunits: 4 * 62000, SDS-PAGE
Molecular weight: 62000 Da (4 * 62000, SDS-PAGE); 240000 Da (native PAGE)
Stability: thiamine diphosphate and Mg2+ stabilize

Mucke, U.; Koenig, S.; Huebner, G. Purification and characterisation of pyruvate decarboxylase from pea seeds (Pisum sativum cv. Miko) (1995), Biol. Chem. Hoppe-Seyler, 376, 111-117.
Organisms: Pisum sativum
Protein: cv. Miko
Natural substrates and products: key enzyme in ethanol formation; key enzyme in alcoholic fermentation
Substrates and products: pyruvate -> acetaldehyde + CO2
Activators (+): Pyruvamide (activates)
Source tissue: seed
Subunits: 2 protein bands detected in SDS-PAGE: 65000 and 68000, the enzyme exists as a mixture of tetramers, octamers and higher oligomers
pH stability: 6 (maximal stability)
Stability: Mg2+ and thiamin diphosphate stabilize; not sensitive to low ionic strength, 10 mM buffer; not stabilized by addition of ammonium sulfate
Storage: -20°C or -80°C, pH 6.0, 1 mM thiamine diphosphate, 1 mM MgSO4, minimum protein concentration 0.2 mg/ml, stable for several months

Rivoal, J.; Ricard, B.; Pradet, A. Purification and partial characterization of pyruvate decarboxylase from Oryza sativa L. (1990), Eur. J. Biochem., 194, 791-797.
Organisms: Oryza sativa
Substrates and products: pyruvate -> acetaldehyde + CO2
Inhibitors (-): (E)-4-(4-Chlorophenyl)-2-oxo-3-butenoic acid (reversible); glyoxalate; phosphate
Subunits: tetramer (4 * 62000-64000, SDS-PAGE)
Molecular weight: 220000-240000 Da (gel filtration)
pH optimum: 6.3
pH range: 5.5-7 (pH 5.5: about 60% of maximal activity, pH 7.0: about 45% of maximal activity)
pH stability: 8 (above pH 8 the enzyme dissociates into two dimeric subunits)
Renaturation: renaturation of apoenzyme with MgCl2 is achieved by incubation of dialyzed enzyme with 1 mM thiamine diphosphate and increasing concentrations of MgCl2

Mucke, U.; Wohlfarth, T.; Fiedler, U.; Bäumlein, H.; Rucknagel, K.P.; König, S. Pyruvate decarboxylase from Pisum sativum. Properties, nucleotide and amino acid sequences (1996), Eur. J. Biochem., 237, 373-382.
Organisms: Pisum sativum
Protein: 3 isoenzymes; cv. Miko
Substrates and products: pyruvate -> acetaldehyde + CO2
Source tissue: seed

Dobritzsch, D.; König, S.; Schneider, G.; Lu, G. High resolution crystal structure of pyruvate decarboxylase from Zymomonas mobilis. Implications for substrate activation in pyruvate decarboxylases (1998), J. Biol. Chem., 273, 20196-20204.
Organisms: Zymomonas mobilis
Substrates and products: pyruvate -> acetaldehyde + CO2
Subunits: tetramer (two of the dimers form a tightly packed tetramer with pseudo 222 symmetry)
Cloning: expression in Escherichia coli

Lowe, S.E.; Zeikus, J.G. Purification and characterization of pyruvate decarboxylase from Sarcina ventriculi (1992), J. Gen. Microbiol., 138, 803-807.
Organisms: Sarcina ventriculi
Substrates and products: pyruvate -> acetaldehyde + CO2
Inhibitors (-): glyoxalate; p-chloromercuribenzoate (reversed by dithiothreitol); phosphate; Zn2+ (0.5 mM ZnCl2, 82% reduction of activity)
Molecular weight: 240000 Da (gel filtration)
pH optimum: 6; 6.3-6.7

Holloway, P.; Subden, R.E. The nucleotide sequence and initial characterization of pyruvate decarboxylase from the yeast Hanseniaspora uvarum (1994), Yeast, 10, 1581-1589.
Organisms: Hanseniaspora uvarum
Substrates and products: pyruvate -> acetaldehyde + CO2
Inhibitors (-): glyoxalate (irreversible)
KM: 0.75 mM for pyruvate
Subunits: tetramer (4 * 57000, SDS-PAGE)
Molecular weight: 57000 Da (4 * 57000, SDS-PAGE); 210000 Da (gel filtration)
pH optimum: 6
Temperature optimum: 34 °C
Thermal stability: 38 °C (rapid inactivation above)

Leblova, S.; Malik, M.; Fojta, M. Isolation and characterization of maize pyruvate decarboxylase (1989), Biologia (Bratisl. ), 44, 329-337.
Organisms: Zea mays
Substrates and products: pyruvate -> acetaldehyde + CO2
Metals and ions: Mg2+ (cofactor)
Inhibitors (-): Be2+; Cd2+; Co2+ (slight); Cr2+; Hg2+ (0.15 mM, 50% inhibition); iodoacetamide; KCl; KCN; Lactate; Li+; Mn2+ (slight); Ni2+ (slight); p-chloromercuribenzoate; Pb2+; Sr2+ (slight); Zn2+ (slight)
Ki: 0.15 mM for Hg2+
Source tissue: seed (germinating)
Subunits: 2 types of subunits, MW 61000 and MW 62000, SDS-PAGE
pH optimum: 6
Stability: stability with respect to purification degree

Lu, P.; Davis, B.P.; Jefries, T.W. Cloning and characterization of two pyruvate decarboxylase genes from Pichia stipitis CBS 6054 (1998), Appl. Environ. Microbiol., 64, 94-97.
Organisms: Scheffersomyces stipitis
Protein: CBS 6054
Natural substrates and products: one of the key enzymes involved in fermentation process
Substrates and products: pyruvate -> acetaldehyde + CO2
Cloning: 2 pyruvate decarboxylase genes diverge significantly from one another and from other yeast pyruvate decarboxylase genes

Miczka, G.; Vernau, J.; Kula, M.R.; Hoffmann, B.; Schomburg, D. Purification and primary structure of pyruvate decarboxylase from Zymomonas mobilis (1992), Biotechnol. Appl. Biochem., 15, 192-206.
Organisms: Zymomonas mobilis
Natural substrates and products: key enzyme in glycolytic pathway to ethanol
Substrates and products: pyruvate -> acetaldehyde + CO2
KM: 0.38 mM for pyruvate
Subunits: tetramer (4 * 59000, SDS-PAGE); tetramer (4 * 60746, SDS-PAGE)
Molecular weight: 59000 Da (4 * 59000, SDS-PAGE); 60746 Da (4 * 60746, SDS-PAGE); 209000 Da (gel filtration)

Hossain, M.A.; Huq, E.; Grover, A.; Dennis, E.S.; Peacock, W.J.; Hodges, T.K. Characterization of pyruvate decarboxylase genes from rice (1996), Plant Mol. Biol., 31, 761-770.
Organisms: Oryza sativa
Substrates and products: pyruvate -> acetaldehyde + CO2

Muller, Y.A.; Lindqvist, Y.; Furey, W.; Schulz, G.E.; Jordan, F.; Schneider, G. A thiamin diphosphate binding fold revealed by comparison of the crystal structures of transketolase, pyruvate oxidase and pyruvate decarboxylase (1993), Structure, 1, 95-103.
Organisms: Saccharomyces uvarum
Substrates and products: pyruvate -> acetaldehyde + CO2
Metals and ions: Mg2+ (cofactor)

Hiromasa, Y.; Aso, Y.; Yamashita, S. Purification of pyruvate dehydrogenase complex from an extreme thermophile, Bacillus caldolyticus, and its thermal stability (1993), Biosci. Biotechnol. Biochem., 57, 1062-1066.
Organisms: [Bacillus] caldolyticus
Protein: pyruvate decarboxylase is one enzyme component of the pyruvate dehydrogenase complex
Natural substrates and products: pyruvate decarboxylase is one enzyme component of the pyruvate dehydrogenase complex
Substrates and products: 2-Oxoisopentanoate -> ?; pyruvate -> acetaldehyde + CO2
KM: 0.117 mM for pyruvate; 1.27 mM for 2-oxoisopentanoate
Subunits: dimer (1 * 39800 + 1 * 41700, the dimeric pyruvate decarboxylase is a component of the multienzyme complex pyruvate dehydrogenase, SDS-PAGE)
Molecular weight: 39800 Da (1 * 39800 + 1 * 41700, the dimeric pyruvate decarboxylase is a component of the multienzyme complex pyruvate dehydrogenase, SDS-PAGE); 41700 Da (1 * 39800 + 1 * 41700, the dimeric pyruvate decarboxylase is a component of the multienzyme complex pyruvate dehydrogenase, SDS-PAGE)
pH optimum: 7.5-8
Thermal stability: 65 °C (30 min, 50% loss of activity)

Chandra Raj, K.; Ingram, L.O.; Maupin-Furlow, J.A. Pyruvate decarboxylase: a key enzyme for the oxidative metabolism of lactic acid by Acetobacter pasteurianus (2001), Arch. Microbiol., 176, 443-451.
Organisms: Acetobacter pasteurianus, Acetobacter pasteurianus NCIB 8618 / ATCC 12874
Protein: pdc (Q8L388) [Acetobacter pasteurianus, Acetobacter pasteurianus NCIB 8618 / ATCC 12874]
Natural substrates and products: pyruvate -> acetaldehyde + CO2 (key enzyme for the oxidative metabolism of lactic acid) [Acetobacter pasteurianus, Acetobacter pasteurianus NCIB 8618 / ATCC 12874]
Substrates and products: pyruvate -> acetaldehyde + CO2 [Acetobacter pasteurianus, Acetobacter pasteurianus NCIB 8618 / ATCC 12874]
Cofactors: thiamine diphosphate [Acetobacter pasteurianus]
Metals and ions: Mg2+ (cofactor) [Acetobacter pasteurianus]
Activators (+): no substrate activation, PDC activity is regulated in response to growth substrate, highest with lactic acid, lower with ethanol or glycerol, and absent with mannitol [Acetobacter pasteurianus]
Subunits: x * 58873, anhydrous molecular mass, calculated from the amino acid sequence [Acetobacter pasteurianus]
Molecular weight: 58873 Da (x * 58873, anhydrous molecular mass, calculated from the amino acid sequence) [Acetobacter pasteurianus]
pI: 5.49 (calculated from the amino acid sequence) [Acetobacter pasteurianus]
Cloning: expression of pdc gene in recombinant Escherichia coli, sequencing, pdc operon [Acetobacter pasteurianus]
Names used: PDC [Acetobacter pasteurianus]

Chang, A.K.; Nixon, P.F.; Duggleby, R.G. Aspartate-27 and glutamate-473 are involved in catalysis by Zymomonas mobilis pyruvate decarboxylase (1999), Biochem. J., 339, 255-260.
Organisms: Zymomonas mobilis
Reaction and mechanism: a 2-oxo carboxylate = an aldehyde + CO2 catalytic mechanism
Natural substrates and products: pyruvate; comment, then products: catalyzes the penultimate step in ethanol fermentation acetaldehyde + CO2
Substrates and products: pyruvate active site structure, catalytic mechanism; products: acetaldehyde + CO2; pyruvate catalyzes the penultimate step in ethanol fermentation; products: acetaldehyde + CO2
Cofactors: thiamine diphosphate mode of active site binding, contains 1 mol thiamine diphosphate per subunit
Metals and ions: Mg2+ cofactor, mode of active site binding, contains 1 mol Mg2+ per subunit
Variants: D27E 0.072% of wild-type specific activity, small decrease in affinity for cofactors thiamine diphosphate and Mg2+, kinetic properties, mutation slows the decarboxylation step; D27N 0.049% of wild-type specific activity, small decrease in affinity for cofactors thiamine diphosphate and Mg2+, kinetic properties, mutation slows the decarboxylation step; E473D 0.173% of wild-type specific activity, small decrease in affinity for cofactors thiamine diphosphate and Mg2+, kinetic properties, mutation slows the decarboxylation step; E473Q 0.025% of wild-type specific activity, more tightly bound cofactors thiamine diphosphate and Mg2+, kinetic properties, mutation slows the decarboxylation step; E50D 2.9% of wild-type activity; E50Q 0.46% of wild-type activity
Subunits: tetramer 4 * 60000, wild-type PDC and mutants D27E, D27N, E473D and E473Q, SDS-PAGE
Molecular weight: 60000 4 * 60000, wild-type PDC and mutants D27E, D27N, E473D and E473Q, SDS-PAGE; 240000 wild-type and E473Q mutant PDC, gel filtration
Temperature optimum: 30 assay at
Cloning: expression of PDC mutants D27E, D27N, E473D and E473Q in Escherichia coli
Purification: PDC mutants D27E, D27N, E473D and E473Q
Names used: PDC
KM (mM): kinetic data; 0.18 0.2 pyruvate 30°C, E473D mutant PDC; 0.25 pyruvate 30°C, D27E mutant PDC; 0.43 0.48 pyruvate 30°C, D27N mutant PDC; 0.66 0.68 pyruvate 30°C, wild-type PDC; 1.04 1.17 pyruvate 30°C, E473Q mutant PDC
Specific activity (µmol/min/mg): additional information

Li, H.; Jordan, F. Effects of substitution of tryptophan 412 in the substrate activation pathway of yeast pyruvate decarboxylase (1999), Biochemistry, 38, 10004-10012.
Organisms: Saccharomyces cerevisiae
Reaction and mechanism: a 2-oxo carboxylate = an aldehyde + CO2 (mechanism)
Natural substrates and products: pyruvate -> acetaldehyde + CO2
Substrates and products: pyruvate => acetaldehyde + CO2 (mechanism)
Cofactors: thiamine diphosphate (requirement, located at the active site at the interface of the alpha and gamma domains)
Activators (+): pyruvate (substrate activation pathway from C221 to H92 to E91 to W412 to G413 to thiamine diphosphate, role of W412)
KM: kinetic data, pH-dependence of steady-state kinetic parameters of wild-type, W412F and W412A mutant PDC
kcat: kcat values at different pH values from pH 4.5 to 7.5 of wild-type, W412F and W412A mutant PDC; 0.03-0.55 s-1 for pyruvate (pH 6, 25°C, W412A mutant PDC); 2.1 s-1 for pyruvate (pH 6, 25°C, wild-type PDC); 6.55 s-1 for pyruvate (pH 6, 25°C, W412A mutant PDC); 17.8 s-1 for pyruvate (pH 6, 25°C, W412F mutant PDC); 73.1 s-1 for pyruvate (pH 6, 25°C, wild-type PDC)
Variants: W412A (mutant with 10fold reduced specific activity, reduced turnover number and catalytic efficiency, very much reduced substrate activation, reduced affinity for thiamine diphosphate, reduced stability); W412F (mutant with 4fold reduced specific activity, reduced turnover number and catalytic efficiency)
Subunits: tetramer
pH optimum: 6
Temperature optimum: 25 °C (assay at)
Thermal stability: 40 °C (Tm, W412A mutant PDC); 51.5 °C (Tm, W412F mutant PDC); 59.5 °C (Tm, wild-type PDC)
Stability: central role of the beta domain in stabilizing the overall structure
Storage: 4°C, wild-type and W412F mutant PDC, several months, stable
Cloning: expression of W412F and W412A mutant PDC in Escherichia coli BL21(DE3)
Purification: W412F and W412A mutant PDC, expressed in Escherichia coli, W412A is purified as apoenzyme
Names used: PDC; scpdc1

Li, H.; Furey, W.; Jordan, F. Role of glutamate 91 in information transfer during substrate activation of yeast pyruvate decarboxylase (1999), Biochemistry, 38, 9992-10003.
Organisms: Saccharomyces cerevisiae
Reaction and mechanism: a 2-oxo carboxylate = an aldehyde + CO2 (mechanism)
Natural substrates and products: pyruvate -> acetaldehyde + CO2
Substrates and products: not: pyruvamide; pyruvate => acetaldehyde + CO2 (detailed mechanism)
Cofactors: thiamine diphosphate (requirement, located at the active site at the interface of the alpha and gamma domains)
Metals and ions: Mg2+ (cofactor, requirement)
Activators (+): Pyruvamide (activates); pyruvate (substrate activation pathway, the consequences of binding substrate at C221 are propagated to the active site via the pathway H92 to E91 to W412 to G413 to thiamine diphosphate, role of C221 and E91)
KM: kinetic data, pH-dependence of steady-state kinetic parameters
kcat: 2.1 s-1 for pyruvate (pH 6, 25°C, wild-type PDC); 3.1 s-1 for pyruvate (pH 6, 25°C, E91A mutant PDC); 17.5 s-1 for pyruvate (pH 6, 25°C, E91D mutant PDC); 20.4 s-1 for pyruvate (pH 6, 25°C, E91Q mutant PDC); 73.1 s-1 for pyruvate (pH 6, 25°C, wild-type PDC)
Localisation: soluble
Variants: E91A (mutant with 30fold reduced specific activity, reduced turnover number and catalytic efficiency, abolished cooperativity, reduced thermal stability, impaired ability to bind the cofactors); E91D (mutant with 5fold reduced specific activity, reduced turnover number and catalytic efficiency, slightly reduced Hill coefficient, reduced thermal stability, impaired ability to bind the cofactors); E91Q (mutant with 4fold reduced specific activity, reduced turnover number and catalytic efficiency, abolished cooperativity, reduced thermal stability, impaired ability to bind the cofactors)
Subunits: x * 60000, SDS-PAGE, x * 61320, mass spectrometry, x * 61468, calculated from the nucleotide sequence
Molecular weight: 60000 Da (x * 60000, SDS-PAGE, x * 61320, mass spectrometry, x * 61468, calculated from the nucleotide sequence); 61320 Da (x * 60000, SDS-PAGE, x * 61320, mass spectrometry, x * 61468, calculated from the nucleotide sequence); 61468 Da (x * 60000, SDS-PAGE, x * 61320, mass spectrometry, x * 61468, calculated from the nucleotide sequence)
pH optimum: 6
Temperature optimum: 25 °C (assay at)
Thermal stability: 38.5 °C (Tm, E91A mutant PDC); 42.5 °C (Tm, E91D mutant PDC); 45.5 °C (Tm, E91Q mutant PDC); 59.5 °C (Tm, wild-type PDC)
Cloning: expression of wild-type, E91A, E91D and E91Q mutant PDC in Escherichia coli BL21(DE3)
Purification: wild-type, E91A, E91D and E91Q mutant PDC, expressed in Escherichia coli, mutants are purified as apoenzymes
Names used: PDC1; scpdc1

Chang, A.K.; Nixon, P.F.; Duggleby, R.G. Effects of deletions at the carboxyl terminus of Zymomonas mobilis pyruvate decarboxylase on the kinetic properties and substrate specificity (2000), Biochemistry, 39, 9430-9437.
Organisms: Zymomonas mobilis
Protein: pdc (P06672)
Reaction and mechanism: a 2-oxo carboxylate = an aldehyde + CO2 (catalytic mechanism)
Natural substrates and products: pyruvate -> acetaldehyde + CO2
Substrates and products: 2-ketobutyrate -> ? (lower activity than with pyruvate); 2-ketovalerate -> ? (lower activity than with pyruvate); pyruvate -> acetaldehyde + CO2 (C-terminal region occludes the active site, enzyme structure, catalytic cycle, active site closure is required for decarboxylation)
Cofactors: thiamine diphosphate (cofactor activation)
Metals and ions: Mg2+ (cofactor, activates)
KM: values for several C-terminal deletion mutants, kinetic model of the catalytic cycle; 0.68 mM for pyruvate (30°C, wild-type PDC); 2.86 mM for 2-Ketobutyrate (30°C, wild-type PDC); 12.9 mM for 2-ketovalerate (30°C, wild-type PDC)
kcat: values for several C-terminal deletion mutants; 9 s-1 for 2-Ketobutyrate (30°C, wild-type PDC); 13.7 s-1 for 2-ketovalerate (30°C, wild-type PDC); 61.4 s-1 for 2-Ketobutyrate (30°C, wild-type PDC); 113 s-1 for pyruvate (30°C, wild-type PDC)
Variants: engineering of 15 variants of PDC with several deletions at the C-terminus, properties of the mutants, kinetic data
Subunits: homotetramer (4 * 60800, wild-type PDC, SDS-PAGE)
Molecular weight: 60800 Da (4 * 60800, wild-type PDC, SDS-PAGE); 200000 Da (about, wild-type PDC, gel filtration)
Temperature optimum: 30 °C (assay at)
Crystal structure: crystal structure
Cloning: expression of wild-type PDC and C-terminal deletion mutants in Escherichia coli
Purification: 5 C-terminal deletion mutants
Names used: PDC